NDUFB8
Organism: Homo sapiens
Identifier: O95169
Protein name: NADH dehydrogenase [ubiquinone] 1 beta subcomplex subunit 8, mitochondrial

Regulation collected from pathway and interaction resources:
- PIM2 (Serine/threonine-protein kinase pim-2) acts on NDUFB8 [HPRD, PhosphoPoint, SPIKE; PMID 16169070, 16713569]
- FOXP3 (Forkhead box protein P3) regulates transcription of NDUFB8 [HTRIdb; PMID 20554955]
- Binding partners, no direction known: EIF2B3 [HPRD, SPIKE; PMID 16169070]; PFN2 [HPRD, SPIKE; PMID 16169070]

Intercellular roles and location: intracellular, transmembrane, transmembrane predicted